microRNA: hsa-miR-2276-5p
Species: Mus musculus
Database: miRTarBase
Content: experimentally tested microRNA to target interactions; genes are those of the organism named

Weak evidence from HITS-CLIP聽, PMID 24038734 (2):
Mapk8ip2, Tmem127
